Data on one enzyme class from the literature (BRENDA)

Natural substrates and products:
- acetyl-CoA + D-tryptophan -> CoA + acetyl-D-tryptophan; Saccharomyces cerevisiae [Zenk 1964]

Substrates and products:
- acetyl-CoA + D-tryptophan -> CoA + acetyl-D-tryptophan (L-isomer is not accepted); Saccharomyces cerevisiae [Zenk 1964]

pH optimum:
- 8.1 (assay at); Saccharomyces cerevisiae [Zenk 1964]

Temperature optimum:
- 30 °C (assay at); Saccharomyces cerevisiae [Zenk 1964]

Purification:
- partial; Saccharomyces cerevisiae [Zenk 1964]

Enzyme: EC 2.3.1.34: D-tryptophan N-acetyltransferase.
Synonyms: acetyl-CoA-D-tryptophan-alpha-N-acetyltransferase, acetyltransferase, D-tryptophan, D-tryptophan acetyltransferase
Protein:
- Saccharomyces cerevisiae [Zenk 1964]

References:
[Zenk 1964] Zenk, M.H.; Schmitt, J. Enzymatische Acetylierung von D-Tryptophan (1964), Naturwissenschaften, 51, 510-511.